# Flavin reductase (NADPH) (Zgc:91854 protein, blvrb, UniProt Q6DGA0)

Organism: not recorded

## Reactions catalysed
Riboflavin + NADPH + Hydrogen Ion => Riboflavin reduced + NADP